Text mining of the figure suggests these Homo sapiens genes: AIM2, IRF3, LRRFIP1, CTNNB1, CGAS, IFI16, MRE11, TBK1, HSPA8, DDX41, MAVS, HNRNPA2B1, TLR9, MYD88, DHX36, DHX9

Caption: DNA sensors and their downstream signaling pathways. Known cytoplasmic (AIM2, cGAS, DAI, DDX41, DHX36, DHX9, DNAPK, LRRFIP1, MRE11, RNA Pol III) and nuclear (IFI16, IFIX, hnRNPA2B1) DNA sensors are indicated. Most DNA sensors converge on STING-TBK1-IRF3 axis, where the activated DNA sensor eventually leads to the dimerization of STING. Subsequently, this results in the phosphorylation of TBK1 and IRF3. Phosphorylated IRF3 dimerizes and translocates into the nucleus, leading to gene transcription of cytokines and interferons. Other pathways include the NF-κB pathway and the β-catenin pathway.
Paper: Post-translational modification control of viral DNA sensors and innate immune signaling. Bokai Song, et al. Adv Virus Res. ;109:163-199. PMC8489191, F1
Pathway figure: Post-translational modification control of viral DNA sensors and innate immune signaling
